# RPTN
Organism: Homo sapiens
Identifier: Q6XPR3
Protein name: Repetin

Regulation collected from pathway and interaction resources:
1. ATM (Serine-protein kinase ATM) acts on RPTN [SPIKE; PMID 17525332]
2. AR (Androgen receptor) regulates transcription of RPTN [HTRIdb; PMID 20610535]

Intercellular roles and location: ecm, intracellular, ligand, secreted